Organism: Escherichia coli
Category: Metabolite Pathway / Metabolic

## Summary
Thiosulfate sulfurtransferase (also known as rhodanese) can facilitate the transfer of a sulfur atom from sulfur donors to nucleophilic sulfur acceptors, and it has been found in many major phyla (prokaryotic and eukaryotic). The role of thiosulfate sulfurtransferase might be the detoxification of cyanide in both bacteria and mammals, or it might also involve in formation of prosthetic groups in iron-sulfur proteins. In this pathway, thiosulfate and hydrogen cyanide have been catalyzed by thiosulfate sulfurtransferase to form thiocyanate and sulfite. Sulfite is used in later sulfur metabolism.

## Reactions and transport
1. Thiosulfate [Periplasmic Space] + Adenosine triphosphate [Cytosol] + Water [Cytosol] => Thiosulfate [Cytosol] + Adenosine diphosphate [Cytosol] + Phosphate [Cytosol] + Hydrogen Ion [Cytosol]; catalysed by sulfate / thiosulfate / selenate / selenite ABC transporter CysAUWSbp (cysU, sbp, cysA, cysW) in Inner Membrane
2. Thiosulfate + Hydrogen cyanide => Thiocyanate + Sulfite + 2 Hydrogen Ion; catalysed by thiosulfate sulfurtransferase (ygaP, sseA, glpE, pspE)

## Linked pathways
Sulfur Metabolism (SMP0000939) via Sulfite

## Proteins
3-mercaptopyruvate sulfurtransferase (sseA, P31142); Sulfate transport system permease protein cysW (cysW, P0AEB0); Sulfate/thiosulfate import ATP-binding protein cysA (cysA, P16676); Sulfate-binding protein (sbp, P0AG78); Inner membrane protein YgaP (ygaP, P55734); Thiosulfate sulfurtransferase glpE (glpE, P0A6V5); Thiosulfate sulfurtransferase PspE (pspE, P23857); Sulfate transport system permease protein cysT (cysU, P16701)

## Metabolites
Adenosine diphosphate; Adenosine triphosphate; Hydrogen Ion; Hydrogen cyanide; Phosphate; Sulfite; Thiocyanate; Thiosulfate; Water

## References
PMID 3480285, PMID 8955387, PMID 3045764, PMID 9278503, PMID 1712397, PMID 9097039, PMID 14672665, PMID 7982894, PMID 9205837, PMID 16738553, PMID 1480493, PMID 3158524, PMID 2002055, PMID 8346018, PMID 2188958

Pathway: Thiosulfate Disproportionation III (SMP0002072, PW002060)